Dimethylallyl diphosphate biosynthesis in Bacillus cereus (strain ZK / E33L)

Class: Isoprenoid biosynthesis

Sub-pathway: dimethylallyl diphosphate from (2E)-4-hydroxy-3-methylbutenyl diphosphate
Step 1 of 1: 4-hydroxy-3-methylbut-2-enyl diphosphate reductase, gene ispH (BCE33L4038), UniProt Q634Q0, EC 1.17.7.4
  isopentenyl diphosphate + 2 oxidized [2Fe-2S]-[ferredoxin] + H2O = (2E)-4-hydroxy-3-methylbut-2-enyl diphosphate + 2 reduced [2Fe-2S]-[ferredoxin] + 2 H(+) [RHEA:24488]
  dimethylallyl diphosphate + 2 oxidized [2Fe-2S]-[ferredoxin] + H2O = (2E)-4-hydroxy-3-methylbut-2-enyl diphosphate + 2 reduced [2Fe-2S]-[ferredoxin] + 2 H(+) [RHEA:24825]
  Cofactors: [4Fe-4S] cluster
  Function: Catalyzes the conversion of 1-hydroxy-2-methyl-2-(E)-butenyl 4-diphosphate (HMBPP) into a mixture of isopentenyl diphosphate (IPP) and dimethylallyl diphosphate (DMAPP). Acts in the terminal step of the DOXP/MEP pathway for isoprenoid precursor biosynthesis.
  Evidence for the pathway: by sequence model
